galactitol-1-phosphate dehydrogenase (Galactitol-1-phosphate 5-dehydrogenase, gatD, UniProt P0A9S3)

Organism: Escherichia coli K-12
EC: 1.1.1.251

Reactions catalysed:
Galactose 1-phosphate + NAD => NADH + Hydrogen Ion + D-tagatofuranose 6-phosphate

Function:
Involved in zinc ion binding. Converts galactitol 1-phosphate to tagatose 6-phosphate.